MNXR206000: reaction in the MetaNetX namespace

Reaction: PMF [side 1] + Losartan-N1-glucuronide [side 1] = PMF [side 2] + Losartan-N1-glucuronide [side 2]
Mass and charge balanced. Transport between compartments.
Compounds:
- PMF (MNXM01; mnx:PMF), H, charge 1, SMILES [H+]
- Losartan-N1-glucuronide (MNXM744774; biggM:lstn1gluc), C28H31ClN6O7, charge 0, SMILES CCCCC1=NC(Cl)=C(CO)N1CC1=CC=C(C2=CC=CC=C2C2=NN=NN2C2OC(C(=O)O)C(O)C(O)C2O)C=C1

The same reaction in each source database:
- VMH LSTN1GLUCt2: h [extracellular] + Losartan-N1-glucuronide [extracellular] => h [cytosol] + Losartan-N1-glucuronide [cytosol]
- VMH LSTN1GLUCt2pp: h [periplasm] + Losartan-N1-glucuronide [periplasm] => h [cytosol] + Losartan-N1-glucuronide [cytosol]
